Curated chemical-gene interactions, Comparative Toxicogenomics Database
Organism: Rattus norvegicus

The compound results in increased activity of protein:
- Nr1i2, Ppara (PMID 27665777)

The compound results in decreased expression of mRNA:
- Odc1, Scgb2a1 (PMID 15519604)

The compound results in decreased activity of protein:
- Ache (PMID 19934164)

The compound results in decreased expression of protein:
- Lhb (PMID 15519604)

Interactions in context:
- ALB protein results in increased hydrolysis of the compound (PMID 27665777)
- bis(4-nitrophenyl)phosphate inhibits the reaction [ALB protein results in increased hydrolysis of the compound] (PMID 27665777)
- the compound inhibits the reaction [Metribolone results in increased expression of AR mRNA] (PMID 15519604)
- [Carbaryl co-treated with Propoxur co-treated with the compound co-treated with Methomyl co-treated with formetanate co-treated with oxamyl co-treated with Carbofuran] affects the activity of BCHE protein (PMID 22649187)

Effects on cell and tissue processes:
- the compound results in increased detection of oxidative stress (PMID 27665777)
- the compound results in increased lipid catabolic process (PMID 27665777)

Compound: Methiocarb (MeSH D008714)
